The steroid synthesis pathway showing genes regulated in this study
Revealing genes associated with vitellogenesis in the liver of the zebrafish (Danio rerio) by transcriptome profiling. Liraz Levi, et al. BMC Genomics. 2009;10:141-141. PMC2678157, F9

The steroid synthesis pathway showing genes regulated in this study. The pathways of steroid synthesis showing the expression patterns of transcripts associated with the different biosynthesis steps. Through a series of enzyme reactions, cholesterol is converted into testosterone (T), which is subsequently converted either to E2 or to 11-ketotestosterone (11-KT). For a detailed explanation see the text. hsd3b7 - hydroxyl-delta- 5 steroid 3 beta and steroid delta-isomerase7, hsd17b3 - hydroxysteroid 17b dehydrogenase, hsd11b2 - hydroxysteroid 11b dehydrogenase 2, star - steroidogenic acute regulatory protein, cyp19a1a - cytochrome p450 19a, and cyp11b - 11 beta hydroxylase.

Possible Danio rerio genes, matched automatically to the figure's text: star, hsd3b7, hsd17b3, hsd11b2
Possible Homo sapiens genes, matched automatically to the figure's text: STAR, HSD3B7, HSD17B3, HSD11B2
